Pathway figure: The C. elegans TPR Containing Protein, TRD-1, Regulates Cell Fate Choice in the Developing Germ Line and Epidermis
Paper: The C. elegans TPR Containing Protein, TRD-1, Regulates Cell Fate Choice in the Developing Germ Line and Epidermis. Samantha Hughes, et al. PLoS One. 2014;9(12):e114998. PMC4262444, F1
Candidate Caenorhabditis elegans genes, from OCR of the figure and alias matching: fbf-1, fbf-2, nos-3, gls-1, gld-3, puf-8, fem-3, fem-1, fog-2, fog-1, tra-2, fem-2, gld-1, fog-3, mog-1, mog-2, mog-3, mog-4, mog-5

Caption: The pathway consists of a cascade of regulatory interactions driving sexual fate. Essentially, fem-1, -2 and -3 together with fog-1 and fog-3 promote spermatogenesis. To allow hermaphrodite animals to switch to oocyte production at the late L4 stage, tra-2 is repressed by the action of FOG-2 and GLD-1. fem-3 is repressed at the level of mRNA by multiple factors. Thus, regulation of the balance of TRA-2 and FEM-3 levels allows the timely transition from sperm to oocyte production, in order to generate fully fertile hermaphrodites. Factors that promote male and female fates are highlighted in blue and red, respectively. Adapted from Kimble and Crittenden and Rybarska et al. .
